DUMP biosynthesis in Chlamydia muridarum (strain MoPn / Nigg)

Class: Pyrimidine metabolism

Sub-pathway: dUMP from dCTP (dUTP route)
Step 1 of 2: dCTP deaminase, gene dcd (TC_0309), UniProt Q9PKZ9, EC 3.5.4.13
  dCTP + H2O + H(+) = dUTP + NH4(+) [RHEA:22680]
  Evidence for the pathway: by sequence model
Step 2 of 2: Deoxyuridine 5'-triphosphate nucleotidohydrolase, gene dut (TC_0565), UniProt Q9PKA2, EC 3.6.1.23
  dUTP + H2O = dUMP + diphosphate + H(+) [RHEA:10248]
  Cofactors: Mg(2+)
  Evidence for the pathway: by sequence model
